Helicase ARIP4 (gene RAD54L2, UniProt Q9Y4B4, HMDBP11618, locus 3p21.2); also called Androgen receptor-interacting protein 4, RAD54-like protein 2

Organism: Homo sapiens
EC: 5.6.2.-
Specific function: DNA helicase that modulates androgen receptor (AR)-dependent transactivation in a promoter-dependent manner. Not able to remodel mononucleosomes in vitro (By similarity).

Associated metabolites
Adenosine triphosphate; Water; ADP; Phosphate

Gene Ontology
Cellular component: nucleus
Molecular function: transcription cofactor activity; helicase activity; DNA binding; ATP binding